MNXR130012: alcohol dehydrogenase

Reaction: NADH (MNXM10) + norcamphor (MNXM163325) + H(+) (MNXM1) = trans-Bicyclo[2.2.1]heptanol (MNXM169284) + NAD(+) (MNXM8)
Mass and charge balanced.
Compounds:
- NADH (MNXM10; chebi:57945), C21H27N7O14P2, charge -2, SMILES NC(=O)C1=CN([C@@H]2O[C@H](COP(=O)([O-])OP(=O)([O-])OC[C@H]3O[C@@H](N4C=NC5=C4N=CN=C5N)[C@H](O)[C@@H]3O)[C@@H](O)[C@H]2O)C=CC1
- norcamphor (MNXM163325; chebi:232344), C7H10O, charge 0, SMILES O=C1CC2CCC1C2
- H(+) (MNXM1; mnx:PROTON), H, charge 1, SMILES [H+]
- trans-Bicyclo[2.2.1]heptanol (MNXM169284; sabiorkM:25801), C7H12O, charge 0, SMILES OC12CCC(CC1)C2
- NAD(+) (MNXM8; chebi:57540), C21H26N7O14P2, charge -1, SMILES NC(=O)C1=CC=C[N+]([C@@H]2O[C@H](COP(=O)([O-])OP(=O)([O-])OC[C@H]3O[C@@H](N4C=NC5=C4N=CN=C5N)[C@H](O)[C@@H]3O)[C@@H](O)[C@H]2O)=C1
EC numbers: 1.1.1.1 (alcohol dehydrogenase)

The same reaction in each source database:
- SABIO-RK 10756: NAD+ + trans-Bicyclo[2.2.1]heptanol = NADH + H+ + Bicyclo[2.2.1]heptanone
